futibatinib
Homo sapiens, Comparative Toxicogenomics Database, MeSH C000713257

Futibatinib results in decreased activity of protein:
- FGFR1, FGFR2, FGFR3, FGFR4 (PMID 32973082)

Futibatinib results in decreased activity of protein mutant form:
- FGFR2 (PMID 32973082)

Interactions in context:
- FGFR2 gene mutant form results in increased susceptibility to futibatinib (PMID 37980453)
- futibatinib binds to and results in decreased activity of FGFR2 protein (PMID 37077386)
